MNXR110253: R06448

Reaction: (2S)-ethylmalonyl-CoA (MNXM1104259) + 2 malonyl-CoA (MNXM1106093) + 5 methylmalonyl-CoA (MNXM1107905) + 15 H(+) (MNXM1) + 7 NADPH (MNXM738702) = 8 CO2 (MNXM13) + 7 NADP(+) (MNXM5) + 8 CoA (MNXM727276) + tylactone (MNXM7854) + 3 H2O (WATER)
Mass and charge balanced.
Compounds:
- (2S)-ethylmalonyl-CoA (MNXM1104259; chebi:60909), C26H37N7O19P3S, charge -5, SMILES CC[C@@H](C(=O)[O-])C(=O)SCCNC(=O)CCNC(=O)[C@H](O)C(C)(C)COP(=O)([O-])OP(=O)([O-])OC[C@H]1O[C@@H](N2C=NC3=C2N=CN=C3N)[C@H](O)[C@@H]1OP(=O)([O-])[O-]
- malonyl-CoA (MNXM1106093; chebi:57384), C24H33N7O19P3S, charge -5, SMILES CC(C)(COP(=O)([O-])OP(=O)([O-])OC[C@H]1O[C@@H](N2C=NC3=C2N=CN=C3N)[C@H](O)[C@@H]1OP(=O)([O-])[O-])[C@@H](O)C(=O)NCCC(=O)NCCSC(=O)CC(=O)[O-]
- methylmalonyl-CoA (MNXM1107905; chebi:59916), C25H35N7O19P3S, charge -5, SMILES CC(C(=O)[O-])C(=O)SCCNC(=O)CCNC(=O)[C@H](O)C(C)(C)COP(=O)([O-])OP(=O)([O-])OC[C@H]1O[C@@H](N2C=NC3=C2N=CN=C3N)[C@H](O)[C@@H]1OP(=O)([O-])[O-]
- H(+) (MNXM1; mnx:PROTON), H, charge 1, SMILES [H+]
- NADPH (MNXM738702; chebi:57783), C21H26N7O17P3, charge -4, SMILES NC(=O)C1=CN([C@@H]2O[C@H](COP(=O)([O-])OP(=O)([O-])OC[C@H]3O[C@@H](N4C=NC5=C4N=CN=C5N)[C@H](OP(=O)([O-])[O-])[C@@H]3O)[C@@H](O)[C@H]2O)C=CC1
- CO2 (MNXM13; chebi:16526), CO2, charge 0, SMILES O=C=O
- NADP(+) (MNXM5; chebi:58349), C21H25N7O17P3, charge -3, SMILES NC(=O)C1=CC=C[N+]([C@@H]2O[C@H](COP(=O)([O-])OP(=O)([O-])OC[C@H]3O[C@@H](N4C=NC5=C4N=CN=C5N)[C@H](OP(=O)([O-])[O-])[C@@H]3O)[C@@H](O)[C@H]2O)=C1
- CoA (MNXM727276; chebi:57287), C21H32N7O16P3S, charge -4, SMILES CC(C)(COP(=O)([O-])OP(=O)([O-])OC[C@H]1O[C@@H](N2C=NC3=C2N=CN=C3N)[C@H](O)[C@@H]1OP(=O)([O-])[O-])[C@@H](O)C(=O)NCCC(=O)NCCS
- tylactone (MNXM7854; chebi:29700), C23H38O5, charge 0, SMILES CC[C@H]1C[C@@H](C)C(=O)/C=C/C(C)=C/[C@H](C)[C@@H](CC)OC(=O)C[C@@H](O)[C@H](C)[C@H]1O
- H2O (WATER; mnx:WATER), H2O, charge 0, SMILES [H]O[H]

The same reaction in each source database:
- KEGG R06448: 5 Methylmalonyl-CoA + 2 Malonyl-CoA + (2S)-Ethylmalonyl-CoA + 7 NADPH + 7 H+ <=> 8 CoA + Tylactone + 8 CO2 + 3 H2O + 7 NADP+
- ModelSEED rxn15614 (R06448): 7 NADPH + 15 H+ + 2 Malonyl-CoA + 5 Methylmalonyl-CoA + Ethylmalonyl-CoA = 3 H2O + 7 NADP + 8 CoA + 8 CO2 + Tylactone
